Identification of Potential Biomarkers of Depression and Network Pharmacology Approach to Investigate the Mechanism of Key Genes and Therapeutic Traditional Chinese Medicine in the Treatment of Depression
Identification of Potential Biomarkers of Depression and Network Pharmacology Approach to Investigate the Mechanism of Key Genes and Therapeutic Traditional Chinese Medicine in the Treatment of Depression. Yucong Shi, et al. Evid Based Complement Alternat Med. 2021;2021:2165632. PMC8741373, F11

Signaling pathway of IL-17 signaling pathway.

Text mining of the figure suggests these Homo sapiens genes: TRAF3, MAK, MGA
Text mining of the figure suggests these Mus musculus genes: pl, cdm, Traf3, Bel, Ng, Mak, Ty, Mga
